Composite list of expressed genes and enriched transcription factors implicates specific regulatory networks
Transcriptional Networks Inferred from Molecular Signatures of Breast Cancer. Ron Tongbai, et al. Am J Pathol. 2008 Feb;172(2):495-509. PMC2312359, F4

Pathway analysis of composite list of expressed genes and enriched transcription factors implicates specific regulatory networks. The number of original genes is the number of genes in the network (highlighted in green) that were in the original gene list (excluding the genes encoding the transcription factors). The number of transcription factor genes is the number of genes in the network that encode significant transcription factors. The functions shown are the functions that are most significant for that network. A: Network derived from expressed genes and significant transcription factors in basal-like tumor subtype. B: Network derived from expressed genes and significant transcription factors in luminal subtype A. C: Network derived from expressed genes and significant transcription factors in normal-like breast tumor subtype. D: Network derived from expressed genes and significant transcription factors in ERBB2+ tumor subtype. Highlighted regions indicate feed forward autoregulatory loop inferred from the presence of NF-κB TFBS in the ERRB2 and GRB7 promoters (see Supplementary Figure S4 at http://ajp.amjpathol.org). E: Network derived from expressed genes and significant transcription factors in luminal subtype B.

Text mining of the figure suggests these Homo sapiens genes: GRB7, ERBB2, ASCL2, KLF16, MXI1, REST, NUCLEOLIN, NFKB2, MAX, SP3, MYCN, E2F4, ESR2, MYC, EGR1, TFDP2, E2F3, E2F1, RXRA, SOX18, E2F6, KLF9, CREBBP, E2F2, EGR2, ATF2, NPAS2, VDR, TF, MAFG, NFIL3, MEF2D, LUM, NFYC, MSC, RFX1, NFYA, TCF3, SP1, ARNT, HIF1A, RORC, HEY2, ESR1, THRB, EGR3, RXRB, HES1, CLOCK, RXRG, HMGCS2, NR4A2, MEIS2, PBX2, SRF, FOSL2, ATF1, FOS, JUND, MAF, CREM, JUN, NFE2, JDP2, BATF
